taurochenodeoxycholate 6alpha-hydroxylase
EC 1.14.14.57
Class: Oxidoreductases > Acting on paired donors, with incorporation or reduction of molecular oxygen > With reduced flavin or flavoprotein as one donor, and incorporation of one atom of oxygen into the other donor
Systematic name: taurochenodeoxycholate,[reduced NADPH---hemoprotein reductase]:oxygen oxidoreductase (6alpha-hydroxylating)
Also called: CYP3A4; CYP4A21; taurochenodeoxycholate 6alpha-monooxygenase

Reaction:
(1) taurochenodeoxycholate + [reduced NADPH---hemoprotein reductase] + O2 = taurohyocholate + [oxidized NADPH---hemoprotein reductase] + H2O
(2) lithocholate + [reduced NADPH---hemoprotein reductase] + O2 = hyodeoxycholate + [oxidized NADPH---hemoprotein reductase] + H2O

Reactions in KEGG:
Taurochenodeoxycholate + [Reduced NADPH---hemoprotein reductase] + Oxygen <=> Taurohyocholate + [Oxidized NADPH---hemoprotein reductase] + H2O (R07205)
Lithocholic acid + [Reduced NADPH---hemoprotein reductase] + Oxygen <=> Hyodeoxycholate + [Oxidized NADPH---hemoprotein reductase] + H2O (R07206)

Substrates:
taurochenodeoxycholate; [reduced NADPH---hemoprotein reductase]; O2; lithocholate

Products:
taurohyocholate; [oxidized NADPH---hemoprotein reductase]; H2O; hyodeoxycholate

Comment:
A cytochrome P-450 (heme-thiolate) protein. Requires cytochrome b5 for maximal activity. Acts on taurochenodeoxycholate, taurodeoxycholate and less readily on lithocholate and chenodeoxycholate. In adult pig (Sus scrofa), hyocholic acid replaces cholic acid as a primary bile acid [5].

Orthologs:
cytochrome P450 family 3 subfamily A4 (CYP3A4, K17689): human CYP3A4
taurochenodeoxycholate 6alpha-hydroxylase (CYP4A21, K18228)

History:
EC 1.14.14.57 created 2005 asEC 1.14.13.97, transferred 2018 to EC 1.14.14.57

References:
Araya Z and Wikvall K. 6alpha-hydroxylation of taurochenodeoxycholic acid and lithocholic acid by CYP3A4 in human liver microsomes. Biochim Biophys Acta 1438:47-54 (1999) PMID:10216279
Araya Z et al. Characterisation of taurochenodeoxycholic acid 6 alpha-hydroxylase from pig liver microsomes. Eur J Biochem 231:855-61 (1995) PMID:7649186
Kramer W et al. Identification of the bile acid-binding site of the ileal lipid-binding protein by photoaffinity labeling, matrix-assisted laser desorption ionization-mass spectrometry, and NMR structure. J Biol Chem 276:7291-301 (2001) PMID:11069906
Lundell K et al. Cloning and expression of a pig liver taurochenodeoxycholic acid 6alpha-hydroxylase (CYP4A21): a novel member of the CYP4A subfamily. J Biol Chem 276:9606-12 (2001) PMID:11113117
Lundell K and Wikvall K. Gene structure of pig sterol 12alpha-hydroxylase (CYP8B1) and expression in fetal liver: comparison with expression of taurochenodeoxycholic acid 6alpha-hydroxylase (CYP4A21). Biochim Biophys Acta 1634:86-96 (2003) PMID:14643796
Russell DW. The enzymes, regulation, and genetics of bile acid synthesis. Annu Rev Biochem 72:137-74 (2003) PMID:12543708
